MNXR198260: UDP-glucose:betanidin 5-O-beta-D-glucosyltransferase

Reaction: UDP + Betanin + H(+) = UDP-alpha-D-glucose + Betanidin
Mass and charge balanced.
EC numbers: 2.4.1.-

The same reaction in each source database:
- ModelSEED rxn14075 (UDP-glucose:betanidin 5-O-beta-D-glucosyltransferase; R08822): UDP-glucose + Betanidin = UDP + Betanin
- ModelSEED rxn24956 (RXN-8479.c): Betanidin + UDP-GLUCOSE = UDP + Betanin
